Relations of Homo sapiens NNMT in HumanCyc, through Pathway Commons
These relations were computed from reaction records, so a cited paper may support only one of the underlying steps.

NNMT catalyses a step that follows the step catalysed by ART1; ART3; ART4; ART5; BST1; CD38 [PMID 8253715, 16690024]; MAT1A [PMID 1711890, 2339986, 8182091, 8575745, 9175157, 10514445 and 5 more]; MAT2A [PMID 8182091, 8575745, 9175157, 10514445, 10644686, 12163696 and 3 more]; MAT2B [PMID 8182091, 8575745, 9175157, 10514445, 10644686, 12163696 and 3 more]; PARP1; PARP10 [PMID 8182091, 8575745, 15674325, 17641676, 22701565, 23230272 and 3 more]; PARP11; PARP12; PARP14 [PMID 8182091, 8575745, 15674325, 17641676, 22701565, 23230272 and 3 more]; PARP15; PARP16 [PMID 8182091, 8575745, 15674325, 17641676, 22701565, 23230272 and 3 more]; PARP2; PARP3; PARP4 [PMID 8182091, 8575745, 15674325, 17641676, 22701565, 23230272 and 3 more]; PARP6 [PMID 8182091, 8575745, 15674325, 17641676, 22701565, 23230272 and 3 more]; PARP8 [PMID 8182091, 8575745, 15674325, 17641676, 22701565, 23230272 and 3 more]; PARP9 [PMID 8182091, 8575745, 15674325, 17641676, 22701565, 23230272 and 3 more]; SIRT6; TIPARP; TNKS [PMID 8182091, 8575745, 16884355, 17641676, 19759537, 21478859 and 5 more].
NNMT catalyses a step that follows the step catalysed by TNKS2 [PMID 8182091, 8575745, 16884355, 17641676, 19759537, 21478859 and 5 more].
NNMT catalyses a step that precedes the step catalysed by AHCY [PMID 1711890, 2596825, 7305945, 8182091, 8575745, 9586999 and 6 more]; AHCYL1; AHCYL2.
NNMT controls consumption of S-adenosyl-L-methionine zwitterion [PMID 8182091, 8575745, 17641676, 24717514, 27570878]; nicotinamide [PMID 1711890, 8182091, 8575745, 17641676, 24717514].
NNMT controls production of 1-methylnicotinamide [PMID 1711890, 8182091, 8575745, 17641676, 24717514]; S-adenosyl-L-homocysteine zwitterion [PMID 8182091, 8575745, 17641676, 24717514, 27570878].